EC 2.6.1.122: UDP-N-acetyl-3-dehydro-alpha-D-glucosamine 3-aminotranferase

Class: Transferases (EC 2.-.-.-) > Transferring nitrogenous groups (EC 2.6.-.-) > Transaminases (EC 2.6.1.-)
Reaction catalysed:
- UDP-2-acetamido-3-amino-2,3-dideoxy-alpha-D-glucopyranose + 2-oxoglutarate = UDP-2-acetamido-3-dehydro-2-deoxy-alpha-D-glucopyranose + L-glutamate
Rhea reactions: UDP-2-acetamido-3-amino-2,3-dideoxy-alpha-D-glucopyranose + 2-oxoglutarate = UDP-2-acetamido-3-dehydro-2-deoxy-alpha-D-glucopyranose + L-glutamate (RHEA:69468)
Comments:
- This bacterial enzyme participates, together with EC 1.1.1.374, in the synthesis of 2,3-diamino-2,3-dideoxy-D-glucopyranose, a component of lipid A in some species.
Cofactors recorded on its proteins: pyridoxal 5'-phosphate (1)
Pathways recorded on its proteins:
- Bacterial outer membrane biogenesis; LPS lipid A biosynthesis (1)

Swiss-Prot proteins (1 in 1 organisms):
- Acidithiobacillus ferrooxidans (strain ATCC 23270 / DSM 14882 / CIP 104768 / NCIMB 8455) (Ferrobacillus ferrooxidans (strain ATCC 23270)): gnnB (B7JA35)
